# Protein-tyrosine sulfotransferase 1 (gene TPST1, UniProt O60507, HMDBP11981, locus 7q11.21); also called Tyrosylprotein sulfotransferase 1, TPST-1

Organism: Homo sapiens
EC: 2.8.2.20
Specific function: Catalyzes the O-sulfation of tyrosine residues within acidic motifs of polypeptides.

## Reactions
Phosphoadenosine phosphosulfate + protein tyrosine = Adenosine 3',5'-diphosphate + protein tyrosine-O-sulfate (experimental data)

## Associated metabolites
Phosphoadenosine phosphosulfate; Adenosine 3',5'-diphosphate

## Gene Ontology
Biological process: peptidyl-tyrosine sulfation; inflammatory response
Cellular component: Golgi membrane; membrane; integral to membrane
Molecular function: protein-tyrosine sulfotransferase activity